DYNLT2B (Homo sapiens): relations recorded in Comparative Toxicogenomics Database
Gene-to-gene relations here were derived automatically, often by joining two papers through a shared chemical. They need not mean that one gene acts on the other.

DYNLT2B has its expression controlled by TM4SF19-AS1 [PMID 33656867].
DYNLT2B is affected by 17beta-estradiol [PMID 23019147]; 2-methylcholine [PMID 21179406]; N(alpha)-methyl-L-tryptophan [PMID 31054353]; Resveratrol [PMID 23557933]; aflatoxin B1 [PMID 30157460]; all-trans-retinoic acid [PMID 33167477]; aristolochic acid A [PMID 33212167]; benzo[a]pyrene [PMID 20106945, 21632981, 27901495, 30157460]; cyclosporin A [PMID 20106945, 25562108]; decabromodiphenyl ether [PMID 24834073]; methylarsonous acid [PMID 23487506]; quercetin [PMID 21632981]; silicon dioxide [PMID 25895662]; temozolomide [PMID 31758290]; thimerosal [PMID 27188386]; valproic acid [PMID 23179753].